# Voltage-gated K+ channel Kv1.4 (UniProt Q9GLF1, BMDBP02631)

Organism: Bos taurus
Type: enzyme
General function: Inorganic ion transport and metabolism

## Associated metabolites
Potassium